Organism: Homo sapiens
Source: Almen2009, classes

Members (4):
SYNPR, SYP, SYPL1, SYPL2

Category: Other;Synaptophysin